Caption: The kynurenine pathway of tryptophan metabolism. Enzymes are indicated in italics. The neurotoxic metabolites 3-HK and QUIN are highlighted in red and the neuroprotective metabolite KYNA in green. The prodrug 1b is transported across the blood–brain barrier via riboflavin transporters, where it is converted, and thereby releases 1. TDO, tryptophan 2,3-dioxygenase. IDO, indoleamine-2,3-dioxygenase
Paper: A brain-permeable inhibitor of the neurodegenerative disease target kynurenine 3-monooxygenase prevents accumulation of neurotoxic metabolites. Shaowei Zhang, et al. Commun Biol. 2019;2:271. PMC6656724, Fig. 1
Pathway figure: The kynurenine pathway of tryptophan metabolism
